Secondary metabolite biosynthesis in Purpureocillium lilacinum (Paecilomyces lilacinus)

Class: Secondary metabolite biosynthesis

Member: Nonribosomal peptide synthetase lcsA, gene lcsA, UniProt A0A179H164, EC 6.3.2.-
  Function: Nonribosomal peptide synthetase; part of the gene cluster that mediates the biosynthesis of the lipopeptide antibiotics leucinostatins that show extensive biological activities, including antimalarial, antiviral, antibacterial, antifungal, and antitumor activities, as well as phytotoxic (PubMed:27416025). Leucinostatin A contains nine amino acid residues, including the unusual amino acid 4-methyl-L-proline (MePro), 2-amino-6-hydroxy-4-methyl-8-oxodecanoic acid (AHyMeOA), 3-hydroxyleucine (HyLeu), alpha-aminoisobutyric acid (AIB), beta-Ala, a 4-methylhex-2-enoic acid at the N-terminus as well as a N1,N1-dimethylpropane-1,2-diamine (DPD) at the C-terminus (Probable). The biosynthesis of leucinostatins is probably initiated with the assembly of 4-methylhex-2-enoic acid by a reducing PKS. Two reducing polyketide synthases, lcsB and lcsC, have been identified in the cluster and it is not clear which is the one that assembles 4-methylhex-2-enoic acid since both contain KS, AT, DH, cMT, ER, KR and ACP domains (Probable). The polyketide residue might be transferred to the NRPS lcsA, mediated by two additional enzymes, the acyl-CoA ligase lcsD and the thioesterase lcsE. The linear polyketide carboxylic acid, which is released from PKS, is converted to a CoA thioester by lcsD, and then lcsE hydrolyzes the thiol bond and shuttles the polyketide intermediate to lcsA (Probable). The C domain of the first module catalyzed the condensation of 4-methylhex-2-enoic acid and MePro carried by domain A1, followed by successive condensations of nine amino acids to trigger the elongation of the linear peptide. A5 and A6 domains of lcsA are proposed to incorporate leucine, A2 AHyMeOA, and A3 incorporates HyLeu. A4, A7 and A8 incorporate AIB (Probable). The AHyMeOA in leucinostatin A activated by the A2 might be produced by the second PKS (lcsB or lcsC) present within the cluster (Probable). The MePro is probably produced via leucine cyclization and may originate from a separate pathway, independent of the cluster. Another nonproteinogenic amino acid, beta-Ala, could be produced by an aspartic acid decarboxylase also localized outside of the cluster. Two candidates are VFPBJ_01400 and VFPBJ_10476 (Probable). The final peptide scaffold may be released by the NAD(P)H-dependent thioester reductase (TE) at the C-terminal region of lcsA (Probable). Transamination of the lcsA product by the transaminase lcsP may produce DPD at the C-terminus (Probable). Further hydroxylation steps performed alternatively by the cytochrome P450 monooxygenases lcsI, lcsK and lcsN then yield the non-methylated leucinostatins precursor. It is also possible that leucines can be hydroxylated prior to their incorporation into the peptide (Probable). Varying extents of methylation then lead to the formation of leucinostatins A and B (Probable).
  Evidence for the pathway: curator inference (PMID:27416025)
Member: Highly reducing polyketide synthase lcsB, gene lcsB, UniProt A0A179H2I8, EC 2.3.1.-
  Function: Highly reducing polyketide synthase; part of the gene cluster that mediates the biosynthesis of the lipopeptide antibiotics leucinostatins that show extensive biological activities, including antimalarial, antiviral, antibacterial, antifungal, and antitumor activities, as well as phytotoxic (PubMed:27416025). Leucinostatin A contains nine amino acid residues, including the unusual amino acid 4-methyl-L-proline (MePro), 2-amino-6-hydroxy-4-methyl-8-oxodecanoic acid (AHyMeOA), 3-hydroxyleucine (HyLeu), alpha-aminoisobutyric acid (AIB), beta-Ala, a 4-methylhex-2-enoic acid at the N-terminus as well as a N1,N1-dimethylpropane-1,2-diamine (DPD) at the C-terminus (Probable). The biosynthesis of leucinostatins is probably initiated with the assembly of 4-methylhex-2-enoic acid by a reducing PKS. Two reducing polyketide synthases, lcsB and lcsC, have been identified in the cluster and it is not clear which is the one that assembles 4-methylhex-2-enoic acid since both contain KS, AT, DH, cMT, ER, KR and ACP domains (Probable). The polyketide residue might be transferred to the NRPS lcsA, mediated by two additional enzymes, the acyl-CoA ligase lcsD and the thioesterase lcsE. The linear polyketide carboxylic acid, which is released from PKS, is converted to a CoA thioester by lcsD, and then lcsE hydrolyzes the thiol bond and shuttles the polyketide intermediate to lcsA (Probable). The C domain of the first module catalyzed the condensation of 4-methylhex-2-enoic acid and MePro carried by domain A1, followed by successive condensations of nine amino acids to trigger the elongation of the linear peptide. A5 and A6 domains of lcsA are proposed to incorporate leucine, A2 AHyMeOA, and A3 incorporates HyLeu. A4, A7 and A8 incorporate AIB (Probable). The AHyMeOA in leucinostatin A activated by the A2 might be produced by the second PKS (lcsB or lcsC) present within the cluster (Probable). The MePro is probably produced via leucine cyclization and may originate from a separate pathway, independent of the cluster. Another nonproteinogenic amino acid, beta-Ala, could be produced by an aspartic acid decarboxylase also localized outside of the cluster. Two candidates are VFPBJ_01400 and VFPBJ_10476 (Probable). The final peptide scaffold may be released by the NAD(P)H-dependent thioester reductase (TE) at the C-terminal region of lcsA (Probable). Transamination of the lcsA product by the transaminase lcsP may produce DPD at the C-terminus (Probable). Further hydroxylation steps performed alternatively by the cytochrome P450 monooxygenases lcsI, lcsK andr lcsN then yield the non-methylated leucinostatins precursor. It is also possible that leucines can be hydroxylated prior to their incorporation into the peptide (Probable). Varying extents of methylation then lead to the formation of leucinostatins A and B (Probable).
  Evidence for the pathway: curator inference (PMID:27416025)
Member: Highly reducing polyketide synthase lcsC, gene lcsC, UniProt A0A179H0J7, EC 2.3.1.-
  Function: Highly reducing polyketide synthase; part of the gene cluster that mediates the biosynthesis of the lipopeptide antibiotics leucinostatins that show extensive biological activities, including antimalarial, antiviral, antibacterial, antifungal, and antitumor activities, as well as phytotoxic (PubMed:27416025). Leucinostatin A contains nine amino acid residues, including the unusual amino acid 4-methyl-L-proline (MePro), 2-amino-6-hydroxy-4-methyl-8-oxodecanoic acid (AHyMeOA), 3-hydroxyleucine (HyLeu), alpha-aminoisobutyric acid (AIB), beta-Ala, a 4-methylhex-2-enoic acid at the N-terminus as well as a N1,N1-dimethylpropane-1,2-diamine (DPD) at the C-terminus (Probable). The biosynthesis of leucinostatins is probably initiated with the assembly of 4-methylhex-2-enoic acid by a reducing PKS. Two reducing polyketide synthases, lcsB and lcsC, have been identified in the cluster and it is not clear which is the one that assembles 4-methylhex-2-enoic acid since both contain KS, AT, DH, cMT, ER, KR and ACP domains (Probable). The polyketide residue might be transferred to the NRPS lcsA, mediated by two additional enzymes, the acyl-CoA ligase lcsD and the thioesterase lcsE. The linear polyketide carboxylic acid, which is released from PKS, is converted to a CoA thioester by lcsD, and then lcsE hydrolyzes the thiol bond and shuttles the polyketide intermediate to lcsA (Probable). The C domain of the first module catalyzed the condensation of 4-methylhex-2-enoic acid and MePro carried by domain A1, followed by successive condensations of nine amino acids to trigger the elongation of the linear peptide. A5 and A6 domains of lcsA are proposed to incorporate leucine, A2 AHyMeOA, and A3 incorporates HyLeu. A4, A7 and A8 incorporate AIB (Probable). The AHyMeOA in leucinostatin A activated by the A2 might be produced by the second PKS (lcsB or lcsC) present within the cluster (Probable). The MePro is probably produced via leucine cyclization and may originate from a separate pathway, independent of the cluster. Another nonproteinogenic amino acid, beta-Ala, could be produced by an aspartic acid decarboxylase also localized outside of the cluster. Two candidates are VFPBJ_01400 and VFPBJ_10476 (Probable). The final peptide scaffold may be released by the NAD(P)H-dependent thioester reductase (TE) at the C-terminal region of lcsA (Probable). Transamination of the lcsA product by the transaminase lcsP may produce DPD at the C-terminus (Probable). Further hydroxylation steps performed alternatively by the cytochrome P450 monooxygenases lcsI, lcsK and lcsN then yield the non-methylated leucinostatins precursor. It is also possible that leucines can be hydroxylated prior to their incorporation into the peptide (Probable). Varying extents of methylation then lead to the formation of leucinostatins A and B (Probable).
  Evidence for the pathway: curator inference (PMID:27416025)
Member: Acyl-CoA ligase lcsD, gene lcsD, UniProt A0A179HJB8, EC 6.2.1.-
  Function: Acyl-CoA ligase; part of the gene cluster that mediates the biosynthesis of the lipopeptide antibiotics leucinostatins that show extensive biological activities, including antimalarial, antiviral, antibacterial, antifungal, and antitumor activities, as well as phytotoxic (PubMed:27416025). Leucinostatin A contains nine amino acid residues, including the unusual amino acid 4-methyl-L-proline (MePro), 2-amino-6-hydroxy-4-methyl-8-oxodecanoic acid (AHyMeOA), 3-hydroxyleucine (HyLeu), alpha-aminoisobutyric acid (AIB), beta-Ala, a 4-methylhex-2-enoic acid at the N-terminus as well as a N1,N1-dimethylpropane-1,2-diamine (DPD) at the C-terminus (Probable). The biosynthesis of leucinostatins is probably initiated with the assembly of 4-methylhex-2-enoic acid by a reducing PKS. Two reducing polyketide synthases, lcsB and lcsC, have been identified in the cluster and it is not clear which is the one that assembles 4-methylhex-2-enoic acid since both contain KS, AT, DH, cMT, ER, KR and ACP domains (Probable). The polyketide residue might be transferred to the NRPS lcsA, mediated by two additional enzymes, the acyl-CoA ligase lcsD and the thioesterase lcsE. The linear polyketide carboxylic acid, which is released from PKS, is converted to a CoA thioester by lcsD, and then lcsE hydrolyzes the thiol bond and shuttles the polyketide intermediate to lcsA (Probable). The C domain of the first module catalyzed the condensation of 4-methylhex-2-enoic acid and MePro carried by domain A1, followed by successive condensations of nine amino acids to trigger the elongation of the linear peptide. A5 and A6 domains of lcsA are proposed to incorporate leucine, A2 AHyMeOA, and A3 incorporates HyLeu. A4, A7 and A8 incorporate AIB (Probable). The AHyMeOA in leucinostatin A activated by the A2 might be produced by the second PKS (lcsB or lcsC) present within the cluster (Probable). The MePro is probably produced via leucine cyclization and may originate from a separate pathway, independent of the cluster. Another nonproteinogenic amino acid, beta-Ala, could be produced by an aspartic acid decarboxylase also localized outside of the cluster. Two candidates are VFPBJ_01400 and VFPBJ_10476 (Probable). The final peptide scaffold may be released by the NAD(P)H-dependent thioester reductase (TE) at the C-terminal region of lcsA (Probable). Transamination of the lcsA product by the transaminase lcsP may produce DPD at the C-terminus (Probable). Further hydroxylation steps performed alternatively by the cytochrome P450 monooxygenases lcsI, lcsK and lcsN then yield the non-methylated leucinostatins precursor. It is also possible that leucines can be hydroxylated prior to their incorporation into the peptide (Probable). Varying extents of methylation then lead to the formation of leucinostatins A and B (Probable).
  Evidence for the pathway: curator inference (PMID:27416025)
Member: Probable thioesterase lcsE, gene lcsE, UniProt A0A179H324, EC 3.1.-.-
  Function: Probable thioesterase; part of the gene cluster that mediates the biosynthesis of the lipopeptide antibiotics leucinostatins that show extensive biological activities, including antimalarial, antiviral, antibacterial, antifungal, and antitumor activities, as well as phytotoxic (PubMed:27416025). Leucinostatin A contains nine amino acid residues, including the unusual amino acid 4-methyl-L-proline (MePro), 2-amino-6-hydroxy-4-methyl-8-oxodecanoic acid (AHyMeOA), 3-hydroxyleucine (HyLeu), alpha-aminoisobutyric acid (AIB), beta-Ala, a 4-methylhex-2-enoic acid at the N-terminus as well as a N1,N1-dimethylpropane-1,2-diamine (DPD) at the C-terminus (Probable). The biosynthesis of leucinostatins is probably initiated with the assembly of 4-methylhex-2-enoic acid by a reducing PKS. Two reducing polyketide synthases, lcsB and lcsC, have been identified in the cluster and it is not clear which is the one that assembles 4-methylhex-2-enoic acid since both contain KS, AT, DH, cMT, ER, KR and ACP domains (Probable). The polyketide residue might be transferred to the NRPS lcsA, mediated by two additional enzymes, the acyl-CoA ligase lcsD and the thioesterase lcsE. The linear polyketide carboxylic acid, which is released from PKS, is converted to a CoA thioester by lcsD, and then lcsE hydrolyzes the thiol bond and shuttles the polyketide intermediate to lcsA (Probable). The C domain of the first module catalyzed the condensation of 4-methylhex-2-enoic acid and MePro carried by domain A1, followed by successive condensations of nine amino acids to trigger the elongation of the linear peptide. A5 and A6 domains of lcsA are proposed to incorporate leucine, A2 AHyMeOA, and A3 incorporates HyLeu. A4, A7 and A8 incorporate AIB (Probable). The AHyMeOA in leucinostatin A activated by the A2 might be produced by the second PKS (lcsB or lcsC) present within the cluster (Probable). The MePro is probably produced via leucine cyclization and may originate from a separate pathway, independent of the cluster. Another nonproteinogenic amino acid, beta-Ala, could be produced by an aspartic acid decarboxylase also localized outside of the cluster. Two candidates are VFPBJ_01400 and VFPBJ_10476 (Probable). The final peptide scaffold may be released by the NAD(P)H-dependent thioester reductase (TE) at the C-terminal region of lcsA (Probable). Transamination of the lcsA product by the transaminase lcsP may produce DPD at the C-terminus (Probable). Further hydroxylation steps performed alternatively by the cytochrome P450 monooxygenases lcsI, lcsK and lcsN then yield the non-methylated leucinostatins precursor. It is also possible that leucines can be hydroxylated prior to their incorporation into the peptide (Probable). Varying extents of methylation then lead to the formation of leucinostatins A and B (Probable).
  Evidence for the pathway: curator inference (PMID:27416025)
Member: O-methyltransferase lcsG, gene lcsG, UniProt A0A179H2P2, EC 2.1.1.-
  Function: O-methyltransferase; part of the gene cluster that mediates the biosynthesis of the lipopeptide antibiotics leucinostatins that show extensive biological activities, including antimalarial, antiviral, antibacterial, antifungal, and antitumor activities, as well as phytotoxic (PubMed:27416025). Leucinostatin A contains nine amino acid residues, including the unusual amino acid 4-methyl-L-proline (MePro), 2-amino-6-hydroxy-4-methyl-8-oxodecanoic acid (AHyMeOA), 3-hydroxyleucine (HyLeu), alpha-aminoisobutyric acid (AIB), beta-Ala, a 4-methylhex-2-enoic acid at the N-terminus as well as a N1,N1-dimethylpropane-1,2-diamine (DPD) at the C-terminus (Probable). The biosynthesis of leucinostatins is probably initiated with the assembly of 4-methylhex-2-enoic acid by a reducing PKS. Two reducing polyketide synthases, lcsB and lcsC, have been identified in the cluster and it is not clear which is the one that assembles 4-methylhex-2-enoic acid since both contain KS, AT, DH, cMT, ER, KR and ACP domains (Probable). The polyketide residue might be transferred to the NRPS lcsA, mediated by two additional enzymes, the acyl-CoA ligase lcsD and the thioesterase lcsE. The linear polyketide carboxylic acid, which is released from PKS, is converted to a CoA thioester by lcsD, and then lcsE hydrolyzes the thiol bond and shuttles the polyketide intermediate to lcsA (Probable). The C domain of the first module catalyzed the condensation of 4-methylhex-2-enoic acid and MePro carried by domain A1, followed by successive condensations of nine amino acids to trigger the elongation of the linear peptide. A5 and A6 domains of lcsA are proposed to incorporate leucine, A2 AHyMeOA, and A3 incorporates HyLeu. A4, A7 and A8 incorporate AIB (Probable). The AHyMeOA in leucinostatin A activated by the A2 might be produced by the second PKS (lcsB or lcsC) present within the cluster (Probable). The MePro is probably produced via leucine cyclization and may originate from a separate pathway, independent of the cluster. Another nonproteinogenic amino acid, beta-Ala, could be produced by an aspartic acid decarboxylase also localized outside of the cluster. Two candidates are VFPBJ_01400 and VFPBJ_10476 (Probable). The final peptide scaffold may be released by the NAD(P)H-dependent thioester reductase (TE) at the C-terminal region of lcsA (Probable). Transamination of the lcsA product by the transaminase lcsP may produce DPD at the C-terminus (Probable). Further hydroxylation steps performed alternatively by the cytochrome P450 monooxygenases lcsI, lcsK and lcsN then yield the non-methylated leucinostatins precursor. It is also possible that leucines can be hydroxylated prior to their incorporation into the peptide (Probable). Varying extents of methylation then lead to the formation of leucinostatins A and B (Probable).
  Evidence for the pathway: curator inference (PMID:27416025)
Member: Cytochrome P450 monooxygenase lcsI, gene lcsI, UniProt A0A179H0I7, EC 1.-.-.-
  Cofactors: heme
  Location: Membrane; Single-pass membrane protein
  Function: Cytochrome P450 monooxygenase; part of the gene cluster that mediates the biosynthesis of the lipopeptide antibiotics leucinostatins that show extensive biological activities, including antimalarial, antiviral, antibacterial, antifungal, and antitumor activities, as well as phytotoxic (PubMed:27416025). Leucinostatin A contains nine amino acid residues, including the unusual amino acid 4-methyl-L-proline (MePro), 2-amino-6-hydroxy-4-methyl-8-oxodecanoic acid (AHyMeOA), 3-hydroxyleucine (HyLeu), alpha-aminoisobutyric acid (AIB), beta-Ala, a 4-methylhex-2-enoic acid at the N-terminus as well as a N1,N1-dimethylpropane-1,2-diamine (DPD) at the C-terminus (Probable). The biosynthesis of leucinostatins is probably initiated with the assembly of 4-methylhex-2-enoic acid by a reducing PKS. Two reducing polyketide synthases, lcsB and lcsC, have been identified in the cluster and it is not clear which is the one that assembles 4-methylhex-2-enoic acid since both contain KS, AT, DH, cMT, ER, KR and ACP domains (Probable). The polyketide residue might be transferred to the NRPS lcsA, mediated by two additional enzymes, the acyl-CoA ligase lcsD and the thioesterase lcsE. The linear polyketide carboxylic acid, which is released from PKS, is converted to a CoA thioester by lcsD, and then lcsE hydrolyzes the thiol bond and shuttles the polyketide intermediate to lcsA (Probable). The C domain of the first module catalyzed the condensation of 4-methylhex-2-enoic acid and MePro carried by domain A1, followed by successive condensations of nine amino acids to trigger the elongation of the linear peptide. A5 and A6 domains of lcsA are proposed to incorporate leucine, A2 AHyMeOA, and A3 incorporates HyLeu. A4, A7 and A8 incorporate AIB (Probable). The AHyMeOA in leucinostatin A activated by the A2 might be produced by the second PKS (lcsB or lcsC) present within the cluster (Probable). The MePro is probably produced via leucine cyclization and may originate from a separate pathway, independent of the cluster. Another nonproteinogenic amino acid, beta-Ala, could be produced by an aspartic acid decarboxylase also localized outside of the cluster. Two candidates are VFPBJ_01400 and VFPBJ_10476 (Probable). The final peptide scaffold may be released by the NAD(P)H-dependent thioester reductase (TE) at the C-terminal region of lcsA (Probable). Transamination of the lcsA product by the transaminase lcsP may produce DPD at the C-terminus (Probable). Further hydroxylation steps performed alternatively by the cytochrome P450 monooxygenases lcsI, lcsK and lcsN then yield the non-methylated leucinostatins precursor. It is also possible that leucines can be hydroxylated prior to their incorporation into the peptide (Probable). Varying extents of methylation then lead to the formation of leucinostatins A and B (Probable).
  Evidence for the pathway: curator inference (PMID:27416025)
Member: Thioesterase lcsJ, gene lcsJ, UniProt A0A179H0I3, EC 2.3.1.-
  Location: Membrane; Single-pass membrane protein
  Function: Thioesterase; part of the gene cluster that mediates the biosynthesis of the lipopeptide antibiotics leucinostatins that show extensive biological activities, including antimalarial, antiviral, antibacterial, antifungal, and antitumor activities, as well as phytotoxic (PubMed:27416025). Leucinostatin A contains nine amino acid residues, including the unusual amino acid 4-methyl-L-proline (MePro), 2-amino-6-hydroxy-4-methyl-8-oxodecanoic acid (AHyMeOA), 3-hydroxyleucine (HyLeu), alpha-aminoisobutyric acid (AIB), beta-Ala, a 4-methylhex-2-enoic acid at the N-terminus as well as a N1,N1-dimethylpropane-1,2-diamine (DPD) at the C-terminus (Probable). The biosynthesis of leucinostatins is probably initiated with the assembly of 4-methylhex-2-enoic acid by a reducing PKS. Two reducing polyketide synthases, lcsB and lcsC, have been identified in the cluster and it is not clear which is the one that assembles 4-methylhex-2-enoic acid since both contain KS, AT, DH, cMT, ER, KR and ACP domains (Probable). The polyketide residue might be transferred to the NRPS lcsA, mediated by two additional enzymes, the acyl-CoA ligase lcsD and the thioesterase lcsE. The linear polyketide carboxylic acid, which is released from PKS, is converted to a CoA thioester by lcsD, and then lcsE hydrolyzes the thiol bond and shuttles the polyketide intermediate to lcsA (Probable). The C domain of the first module catalyzed the condensation of 4-methylhex-2-enoic acid and MePro carried by domain A1, followed by successive condensations of nine amino acids to trigger the elongation of the linear peptide. A5 and A6 domains of lcsA are proposed to incorporate leucine, A2 AHyMeOA, and A3 incorporates HyLeu. A4, A7 and A8 incorporate AIB (Probable). The AHyMeOA in leucinostatin A activated by the A2 might be produced by the second PKS (lcsB or lcsC) present within the cluster (Probable). The MePro is probably produced via leucine cyclization and may originate from a separate pathway, independent of the cluster. Another nonproteinogenic amino acid, beta-Ala, could be produced by an aspartic acid decarboxylase also localized outside of the cluster. Two candidates are VFPBJ_01400 and VFPBJ_10476 (Probable). The final peptide scaffold may be released by the NAD(P)H-dependent thioester reductase (TE) at the C-terminal region of lcsA (Probable). Transamination of the lcsA product by the transaminase lcsP may produce DPD at the C-terminus (Probable). Further hydroxylation steps performed alternatively by the cytochrome P450 monooxygenases lcsI, lcsK and lcsN then yield the non-methylated leucinostatins precursor. It is also possible that leucines can be hydroxylated prior to their incorporation into the peptide (Probable). Varying extents of methylation then lead to the formation of leucinostatins A and B (Probable).
  Evidence for the pathway: curator inference (PMID:27416025)
Member: Cytochrome P450 monooxygenase lcsK, gene lcsK, UniProt A0A179HJU2, EC 1.-.-.-
  Cofactors: heme
  Location: Membrane; Multi-pass membrane protein
  Function: Cytochrome P450 monooxygenase; part of the gene cluster that mediates the biosynthesis of the lipopeptide antibiotics leucinostatins that show extensive biological activities, including antimalarial, antiviral, antibacterial, antifungal, and antitumor activities, as well as phytotoxic (PubMed:27416025). Leucinostatin A contains nine amino acid residues, including the unusual amino acid 4-methyl-L-proline (MePro), 2-amino-6-hydroxy-4-methyl-8-oxodecanoic acid (AHyMeOA), 3-hydroxyleucine (HyLeu), alpha-aminoisobutyric acid (AIB), beta-Ala, a 4-methylhex-2-enoic acid at the N-terminus as well as a N1,N1-dimethylpropane-1,2-diamine (DPD) at the C-terminus (Probable). The biosynthesis of leucinostatins is probably initiated with the assembly of 4-methylhex-2-enoic acid by a reducing PKS. Two reducing polyketide synthases, lcsB and lcsC, have been identified in the cluster and it is not clear which is the one that assembles 4-methylhex-2-enoic acid since both contain KS, AT, DH, cMT, ER, KR and ACP domains (Probable). The polyketide residue might be transferred to the NRPS lcsA, mediated by two additional enzymes, the acyl-CoA ligase lcsD and the thioesterase lcsE. The linear polyketide carboxylic acid, which is released from PKS, is converted to a CoA thioester by lcsD, and then lcsE hydrolyzes the thiol bond and shuttles the polyketide intermediate to lcsA (Probable). The C domain of the first module catalyzed the condensation of 4-methylhex-2-enoic acid and MePro carried by domain A1, followed by successive condensations of nine amino acids to trigger the elongation of the linear peptide. A5 and A6 domains of lcsA are proposed to incorporate leucine, A2 AHyMeOA, and A3 incorporates HyLeu. A4, A7 and A8 incorporate AIB (Probable). The AHyMeOA in leucinostatin A activated by the A2 might be produced by the second PKS (lcsB or lcsC) present within the cluster (Probable). The MePro is probably produced via leucine cyclization and may originate from a separate pathway, independent of the cluster. Another nonproteinogenic amino acid, beta-Ala, could be produced by an aspartic acid decarboxylase also localized outside of the cluster. Two candidates are VFPBJ_01400 and VFPBJ_10476 (Probable). The final peptide scaffold may be released by the NAD(P)H-dependent thioester reductase (TE) at the C-terminal region of lcsA (Probable). Transamination of the lcsA product by the transaminase lcsP may produce DPD at the C-terminus (Probable). Further hydroxylation steps performed alternatively by the cytochrome P450 monooxygenases lcsI, lcsK and lcsN then yield the non-methylated leucinostatins precursor. It is also possible that leucines can be hydroxylated prior to their incorporation into the peptide (Probable). Varying extents of methylation then lead to the formation of leucinostatins A and B (Probable).
  Evidence for the pathway: curator inference (PMID:27416025)
Member: Cytochrome P450 monooxygenase lcsN, gene lcsN, UniProt A0A179HLW2, EC 1.-.-.-
  Cofactors: heme
  Function: Cytochrome P450 monooxygenase; part of the gene cluster that mediates the biosynthesis of the lipopeptide antibiotics leucinostatins that show extensive biological activities, including antimalarial, antiviral, antibacterial, antifungal, and antitumor activities, as well as phytotoxic (PubMed:27416025). Leucinostatin A contains nine amino acid residues, including the unusual amino acid 4-methyl-L-proline (MePro), 2-amino-6-hydroxy-4-methyl-8-oxodecanoic acid (AHyMeOA), 3-hydroxyleucine (HyLeu), alpha-aminoisobutyric acid (AIB), beta-Ala, a 4-methylhex-2-enoic acid at the N-terminus as well as a N1,N1-dimethylpropane-1,2-diamine (DPD) at the C-terminus (Probable). The biosynthesis of leucinostatins is probably initiated with the assembly of 4-methylhex-2-enoic acid by a reducing PKS. Two reducing polyketide synthases, lcsB and lcsC, have been identified in the cluster and it is not clear which is the one that assembles 4-methylhex-2-enoic acid since both contain KS, AT, DH, cMT, ER, KR and ACP domains (Probable). The polyketide residue might be transferred to the NRPS lcsA, mediated by two additional enzymes, the acyl-CoA ligase lcsD and the thioesterase lcsE. The linear polyketide carboxylic acid, which is released from PKS, is converted to a CoA thioester by lcsD, and then lcsE hydrolyzes the thiol bond and shuttles the polyketide intermediate to lcsA (Probable). The C domain of the first module catalyzed the condensation of 4-methylhex-2-enoic acid and MePro carried by domain A1, followed by successive condensations of nine amino acids to trigger the elongation of the linear peptide. A5 and A6 domains of lcsA are proposed to incorporate leucine, A2 AHyMeOA, and A3 incorporates HyLeu. A4, A7 and A8 incorporate AIB (Probable). The AHyMeOA in leucinostatin A activated by the A2 might be produced by the second PKS (lcsB or lcsC) present within the cluster (Probable). The MePro is probably produced via leucine cyclization and may originate from a separate pathway, independent of the cluster. Another nonproteinogenic amino acid, beta-Ala, could be produced by an aspartic acid decarboxylase also localized outside of the cluster. Two candidates are VFPBJ_01400 and VFPBJ_10476 (Probable). The final peptide scaffold may be released by the NAD(P)H-dependent thioester reductase (TE) at the C-terminal region of lcsA (Probable). Transamination of the lcsA product by the transaminase lcsP may produce DPD at the C-terminus (Probable). Further hydroxylation steps performed alternatively by the cytochrome P450 monooxygenases lcsI, lcsK and lcsN then yield the non-methylated leucinostatins precursor. It is also possible that leucines can be hydroxylated prior to their incorporation into the peptide (Probable). Varying extents of methylation then lead to the formation of leucinostatins A and B (Probable).
  Evidence for the pathway: curator inference (PMID:27416025)
Member: Aminotransferase lcsP, gene lcsP, UniProt A0A179HME7, EC 2.6.1.-
  Cofactors: pyridoxal 5'-phosphate
  Function: Aminotransferase; part of the gene cluster that mediates the biosynthesis of the lipopeptide antibiotics leucinostatins that show extensive biological activities, including antimalarial, antiviral, antibacterial, antifungal, and antitumor activities, as well as phytotoxic (PubMed:27416025). Leucinostatin A contains nine amino acid residues, including the unusual amino acid 4-methyl-L-proline (MePro), 2-amino-6-hydroxy-4-methyl-8-oxodecanoic acid (AHyMeOA), 3-hydroxyleucine (HyLeu), alpha-aminoisobutyric acid (AIB), beta-Ala, a 4-methylhex-2-enoic acid at the N-terminus as well as a N1,N1-dimethylpropane-1,2-diamine (DPD) at the C-terminus (Probable). The biosynthesis of leucinostatins is probably initiated with the assembly of 4-methylhex-2-enoic acid by a reducing PKS. Two reducing polyketide synthases, lcsB and lcsC, have been identified in the cluster and it is not clear which is the one that assembles 4-methylhex-2-enoic acid since both contain KS, AT, DH, cMT, ER, KR and ACP domains (Probable). The polyketide residue might be transferred to the NRPS lcsA, mediated by two additional enzymes, the acyl-CoA ligase lcsD and the thioesterase lcsE. The linear polyketide carboxylic acid, which is released from PKS, is converted to a CoA thioester by lcsD, and then lcsE hydrolyzes the thiol bond and shuttles the polyketide intermediate to lcsA (Probable). The C domain of the first module catalyzed the condensation of 4-methylhex-2-enoic acid and MePro carried by domain A1, followed by successive condensations of nine amino acids to trigger the elongation of the linear peptide. A5 and A6 domains of lcsA are proposed to incorporate leucine, A2 AHyMeOA, and A3 incorporates HyLeu. A4, A7 and A8 incorporate AIB (Probable). The AHyMeOA in leucinostatin A activated by the A2 might be produced by the second PKS (lcsB or lcsC) present within the cluster (Probable). The MePro is probably produced via leucine cyclization and may originate from a separate pathway, independent of the cluster. Another nonproteinogenic amino acid, beta-Ala, could be produced by an aspartic acid decarboxylase also localized outside of the cluster. Two candidates are VFPBJ_01400 and VFPBJ_10476 (Probable). The final peptide scaffold may be released by the NAD(P)H-dependent thioester reductase (TE) at the C-terminal region of lcsA (Probable). Transamination of the lcsA product by the transaminase lcsP may produce DPD at the C-terminus (Probable). Further hydroxylation steps performed alternatively by the cytochrome P450 monooxygenases lcsI, lcsK and lcsN then yield the non-methylated leucinostatins precursor. It is also possible that leucines can be hydroxylated prior to their incorporation into the peptide (Probable). Varying extents of methylation then lead to the formation of leucinostatins A and B (Probable).
  Evidence for the pathway: curator inference (PMID:27416025)
Member: Metal-dependent hydrolase lscR, gene lcsR, UniProt A0A179HLJ8, EC 3.-.-.-
  Function: Metal-dependent hydrolase; part of the gene cluster that mediates the biosynthesis of the lipopeptide antibiotics leucinostatins that show extensive biological activities, including antimalarial, antiviral, antibacterial, antifungal, and antitumor activities, as well as phytotoxic (PubMed:27416025). Leucinostatin A contains nine amino acid residues, including the unusual amino acid 4-methyl-L-proline (MePro), 2-amino-6-hydroxy-4-methyl-8-oxodecanoic acid (AHyMeOA), 3-hydroxyleucine (HyLeu), alpha-aminoisobutyric acid (AIB), beta-Ala, a 4-methylhex-2-enoic acid at the N-terminus as well as a N1,N1-dimethylpropane-1,2-diamine (DPD) at the C-terminus (Probable). The biosynthesis of leucinostatins is probably initiated with the assembly of 4-methylhex-2-enoic acid by a reducing PKS. Two reducing polyketide synthases, lcsB and lcsC, have been identified in the cluster and it is not clear which is the one that assembles 4-methylhex-2-enoic acid since both contain KS, AT, DH, cMT, ER, KR and ACP domains (Probable). The polyketide residue might be transferred to the NRPS lcsA, mediated by two additional enzymes, the acyl-CoA ligase lcsD and the thioesterase lcsE. The linear polyketide carboxylic acid, which is released from PKS, is converted to a CoA thioester by lcsD, and then lcsE hydrolyzes the thiol bond and shuttles the polyketide intermediate to lcsA (Probable). The C domain of the first module catalyzed the condensation of 4-methylhex-2-enoic acid and MePro carried by domain A1, followed by successive condensations of nine amino acids to trigger the elongation of the linear peptide. A5 and A6 domains of lcsA are proposed to incorporate leucine, A2 AHyMeOA, and A3 incorporates HyLeu. A4, A7 and A8 incorporate AIB (Probable). The AHyMeOA in leucinostatin A activated by the A2 might be produced by the second PKS (lcsB or lcsC) present within the cluster (Probable). The MePro is probably produced via leucine cyclization and may originate from a separate pathway, independent of the cluster. Another nonproteinogenic amino acid, beta-Ala, could be produced by an aspartic acid decarboxylase also localized outside of the cluster. Two candidates are VFPBJ_01400 and VFPBJ_10476 (Probable). The final peptide scaffold may be released by the NAD(P)H-dependent thioester reductase (TE) at the C-terminal region of lcsA (Probable). Transamination of the lcsA product by the transaminase lcsP may produce DPD at the C-terminus (Probable). Further hydroxylation steps performed alternatively by the cytochrome P450 monooxygenases lcsI, lcsK and lcsN then yield the non-methylated leucinostatins precursor. It is also possible that leucines can be hydroxylated prior to their incorporation into the peptide (Probable). Varying extents of methylation then lead to the formation of leucinostatins A and B (Probable).
  Evidence for the pathway: curator inference (PMID:27416025)
